vacC regulon
Dictyostelium discoideum, Gene Ontology annotations (dictyBase)

Regulator gene: DDB_G0279307, band 7 family protein

Targets (2):
- myoI (Q9U1M8), class VII unconventional myosin: target of regulation of DNA-templated transcription, genetic interaction, PMID 32482795
- talA (P0CE94), hypothetical protein: target of regulation of DNA-templated transcription, genetic interaction, PMID 32482795
